Recognition of Arboviruses by the Mosquito Immune System
Recognition of Arboviruses by the Mosquito Immune System. Brian C. Prince, et al. Biomolecules. 2023 Jul;13(7):1159. PMC10376960, F1

Mosquito antiviral immune pathways. An overview of the different antiviral defense strategies available to mosquitoes and the potential receptors that act as pattern recognition receptors to initiate them. We focus on receptors for which there is experimental evidence for their putative role in sensing virus infection, including Drosophila melanogaster and mosquitoes. Receptors that are suspected or shown to be responsible for sensing viruses directly and initiating an antiviral response are colored in red. Protein receptors that may facilitate viral entry are colored in blue. Question marks denote strong candidate receptors or signaling pathways that so far lack any direct evidence for the receptor function in mosquitoes. Distinct pathways are in bold/underlined. Dotted arrows represent canonical pathway crosstalk. Created using BioRender.com (accessed on 16 June 2023).

Candidate Drosophila melanogaster genes, from OCR of the figure and alias matching: dome, Tep1, imd, Vago, sl, Toll-6, Son
